Caption: SBGN Pathway of heterotrophic metabolism and changes in expression of metabolic genes in Sitka spruce needles during winter hardening. Metabolic pathways were drawn using the BEACON tool to represent activities as boxed reactions with associated temporal changes in expression of relevant genes (rows in colored bins/small boxes) in TP1 through TP4 obtained from MapMan. Gray boxes indicate that the change in gene expression was not statistically significant, while blue and red indicate a statistically significant up- and down-regulation, respectively (P ≤ 0.05). Arrows connecting the activities indicate positive influence to generate a metabolic network, while “T” represents an inhibitory effect, e.g., components of the alternative ETC. in mitochondria interfere with adenosine triphosphate (ATP) synthesis. Each activity is associated with an enzyme (white rounded rectangle), enzyme complex (light gray octagon), or transporter (dark gray rounded rectangle). Abbreviations: 3PGK, 3-phosphoglycerate kinase; AGPase, ADP-glucose pyrophosphorylase; AOX, alternative oxidase; cyt, cytochrome; DH, dehydrogenase; FBPase, fructose-1,6-bisphosphatase; Fru, fructose; G3PDH, glyceraldehydes-3-phosphate DH; ICDH, isocitrate DH; KGDH, α-ketoglutarate DH; MDH, malate DH; ME, malic enzyme; NAD(P), oxidized nicotinamide adenine dinucleotide (phosphate); NAD(P)H, reduced nicotinamide adenine dinucleotide (phosphate); NP, non-phosphorylating; P, phosphate; PEP, phosphoenolpyruvate; PEPC, PEP carboxylase; PDH, pyruvate DH; PFK, phosphofructokinase; PK, pyruvate kinase; Pi, inorganic phosphate; PPi, pyrophosphate; PPDK, pyruvate phosphate dikinase; SDH, succinate DH; SUS, sucrose synthase; TCA, tricarboxylic acid cycle; UCP, uncoupling protein; UGPase, UDP-glucose pyrophosphorylase; UQ/UQH2, oxidized/reduced ubiquinone.
Paper: Evidence for extensive heterotrophic metabolism, antioxidant action, and associated regulatory events during winter hardening in Sitka spruce. Eva Collakova, et al. BMC Plant Biol. 2013;13:72-72. PMC3651351, F4
Pathway figure: SBGN Pathway of heterotrophic metabolism and changes in expression of metabolic genes in Sitka spruce needles during winter hardening
